(3S,4S)-4-amino-3-hydroxydodecanoyl-[L-seryl-carrier protein ClbE] (cpd48506) in ModelSEED biochemistry

formula C26H50N4O10PR2S, charge 1; SMILES *[NH2+][C@@H](COP(=O)([O-])OCC(C)(C)[C@@H](O)C(=O)NCCC(=O)NCCSC(=O)C[C@H](O)[C@@H]([NH3+])CCCCCCCC)C(*)=O

MetaCyc 4-Amino-3-Hydroxydodecanoyl-ClbE

Formed in:
- NADPH + H+ + (4S)-4-amino-3-oxododecanoyl-[L-seryl-carrier protein ClbE] <=> NADP + (3S,4S)-4-amino-3-hydroxydodecanoyl-[L-seryl-carrier protein ClbE] (rxn57622)
Consumed in:
- (3S,4S)-4-amino-3-hydroxydodecanoyl-[L-seryl-carrier protein ClbE] <=> H+ + (4S,5S)-4-hydroxy-5-octylpyrrolidin-2-one + a holo-[L-seryl-carrier protein ClbE] (rxn57904)